Biotin Biosynthesis in Methanococcus maripaludis
Subsystem of Richards2016 - Genome-scale metabolic reconstruction of Methanococcus maripaludis (iMR539) (BioModels BIOMD0000001099), a genome-scale metabolic model of Methanococcus maripaludis. It holds 15 reactions and 6 genes.

1. FACOAL150(ISO), EC 6.2.1.3
   H+ + CoA + ATP + fa3 -> PPi + AMP + fa3coa  (cytosol)
   Genes: MMP0566

2. 6-Carboxyhyxanoate:CoA ligase (AMP-forming), EC 6.2.1.14
   H+ + CoA + ATP + Pimelate -> PPi + AMP + Pimeloyl-CoA  (cytosol)
   Genes: MMP1575

3. 6-Carboxyhexanoyl-CoA:L-alanine C-carboxyhexanoyltransferase, EC 2.3.1.47
   H+ + L-Alanine + Pimeloyl-CoA -> CO2 + CoA + 8-Amino-7-oxononanoate  (cytosol)
   Genes: MMP1574

4. S-Adenosyl-L-methionine:8-amino-7-oxononanoate aminotransferase, EC 2.6.1.62
   S-Adenosyl-L-methionine + 8-Amino-7-oxononanoate <-> 7-8-Diaminononanoate + S-Adenosyl-4-methylthio-2-oxobutanoate  (cytosol)
   Genes: MMP0865

5. 7,8-Diaminononanoate:carbon-dioxide cyclo-ligase, EC 6.3.3.3
   CO2 + ATP + 7-8-Diaminononanoate -> 3 H+ + Phosphate + ADP + Dethiobiotin  (cytosol)
   Genes: MMP1573

6. Biotin synthase, EC 2.8.1.6
   S-Adenosyl-L-methionine + Dethiobiotin + S -> H+ + L-Methionine + 5'-Deoxyadenosine + BIOT  (cytosol)
   Genes: MMP1238

7. FACOAL160(ISO), EC 6.2.1.3
   H+ + CoA + ATP + fa6 -> PPi + AMP + fa6coa  (cytosol)
   Genes: MMP0566

8. FACOAL170(ISO), EC 6.2.1.3
   H+ + CoA + ATP + fa11 -> PPi + AMP + fa11coa  (cytosol)
   Genes: MMP0566

9. fatty-acid--CoA ligase (octadecanoate), EC 6.2.1.3
   H+ + CoA + ATP + ocdca -> PPi + AMP + strcoa  (cytosol)
   Genes: MMP0566

10. FACOAL140(ISO), EC 6.2.1.3
   H+ + CoA + ATP + fa1 -> PPi + AMP + fa1coa  (cytosol)
   Genes: MMP0566

11. FACOAL150(anteiso), EC 6.2.1.3
   H+ + CoA + ATP + fa4 -> PPi + AMP + fa4coa  (cytosol)
   Genes: MMP0566

12. FACOAL170(anteiso), EC 6.2.1.3
   H+ + CoA + ATP + fa12 -> PPi + AMP + fa12coa  (cytosol)
   Genes: MMP0566

13. fatty-acid--CoA ligase (tetradecanoate), EC 6.2.1.3
   H+ + CoA + ATP + Myristic acid -> PPi + AMP + Myristoyl-CoA  (cytosol)
   Genes: MMP0566

14. fatty-acid--CoA ligase (octadecenoate), EC 6.2.1.3
   H+ + CoA + ATP + octadecenoate -> PPi + AMP + Octadecenoyl-CoA  (cytosol)
   Genes: MMP0566

15. fatty-acid--CoA ligase (hexadecenoate), peroxisomal, EC 6.2.1.3
   H+ + CoA + ATP + hexadecenoate -> PPi + AMP + Hexadecenoyl-CoA  (cytosol)
   Genes: MMP0566